# Cocaine- and amphetamine-regulated transcript protein (gene CARTPT, UniProt Q16568, HMDBP02226, locus 5q13.2); also called CART(1-39), CART(42-89)

Organism: Homo sapiens
Type: enzyme
Location: Secreted (Potential)
General function: Involved in protein binding
Specific function: Satiety factor closely associated with the actions of leptin and neuropeptide y; this anorectic peptide inhibits both normal and starvation-induced feeding and completely blocks the feeding response induced by neuropeptide Y and regulated by leptin in the hypothalamus. It promotes neuronal development and survival in vitro
Domains: CART (PF06373)

## Associated metabolites
Amphetamine (PMID 15597110, 15644956, 15661821, 15680473, 15680478, 16713658); Neuropeptide Y

## Gene Ontology
Component: extracellular space; extracellular region part
Function: binding; protein binding
Process: regulation of response to food; regulation of response to nutrient levels; negative regulation of response to food; negative regulation of appetite; response to external stimulus; response to extracellular stimulus; response to nutrient levels; cellular response to nutrient levels; cellular response to starvation; behavior; feeding behavior; adult feeding behavior; carbohydrate homeostasis; glucose homeostasis; cellular glucose homeostasis; activation of mapkk activity; cellular metabolic process; regulation of biological process; biological regulation; metabolic process; signaling; signaling pathway; cell surface receptor linked signaling pathway; g-protein coupled receptor protein signaling pathway; phosphorylation; regulation of biological quality; response to stimulus; homeostatic process; chemical homeostasis; protein amino acid phosphorylation; phosphate metabolic process; phosphorus metabolic process; regulation of response to stimulus; regulation of response to external stimulus; regulation of response to extracellular stimulus

## References
PMID 15489334, PMID 15340161, PMID 8647455, PMID 9590691, PMID 11478874, PMID 10905499, PMID 11522684